References for The Pore-forming S-layer protein (S-layer) Family (TC 9.B.324)
============================================================

Haft, D.H., S.H. Payne, and J.D. Selengut. (2012). Archaeosortases and exosortases are widely distributed systems linking membrane transit with posttranslational modification. J. Bacteriol. 194: 36-48.
Konrad, Z. and J. Eichler. (2002). Lipid modification of proteins in Archaea: attachment of a mevalonic acid-based lipid moiety to the surface-layer glycoprotein of Haloferax volcanii follows protein translocation. Biochem. J. 366: 959-964.
Kontro, I., S.K. Wiedmer, U. Hynönen, P.A. Penttilä, A. Palva, and R. Serimaa. (2014). The structure of Lactobacillus brevis surface layer reassembled on liposomes differs from native structure as revealed by SAXS. Biochim. Biophys. Acta. 1838: 2099-2104.
Pum, D. and U.B. Sleytr. (2014). Reassembly of S-layer proteins. Nanotechnology 25: 312001.
Shalev, Y., I. Turgeman-Grott, A. Tamir, J. Eichler, and U. Gophna. (2017). Cell Surface Glycosylation Is Required for Efficient Mating of. Front Microbiol 8: 1253.
Trachtenberg, S., B. Pinnick, and M. Kessel. (2000). The cell surface glycoprotein layer of the extreme halophile Halobacterium salinarum and its relation to Haloferax volcanii: cryo-electron tomography of freeze-substituted cells and projection studies of negatively stained envelopes. J Struct Biol 130: 10-26.